Ligand: Ntn1
Organism: Rattus norvegicus
Protein name: Netrin-1

Receptors in cell-cell communication lists:
1. Adora2b (Adenosine receptor A2b): listed by ConnectomeDB2025; inferred from the human pair; PMID 11048721
2. App (Amyloid-beta precursor protein): listed by ConnectomeDB2025; inferred from the human pair; PMID 19148186, 22782894
3. Dcc (Netrin receptor DCC): listed by ConnectomeDB2025; PMID 12810718, 22782894, 29503192, 8861902
4. Dscam (Cell adhesion molecule DSCAM): listed by ConnectomeDB2025; inferred from the human pair; PMID 18585357, 19196994
5. Mcam (Cell surface glycoprotein MUC18): listed by ConnectomeDB2025; inferred from the human pair; PMID 25656845
6. Neo1 (Neogenin (Fragment)): listed by ConnectomeDB2025; inferred from the human pair; PMID 12636918
7. Unc5a (Netrin receptor UNC5A): listed by ConnectomeDB2025; inferred from the human pair; PMID 9126742
8. Unc5b (Netrin receptor UNC5B): listed by ConnectomeDB2025; inferred from the human pair; PMID 9126742
9. Unc5c (Netrin receptor UNC5C): listed by ConnectomeDB2025; inferred from the human pair; PMID 12810718
10. Unc5d (Netrin receptor UNC5D): listed by ConnectomeDB2025; inferred from the human pair; PMID 21673655